Organism: Mus musculus

Ligands in cell-cell communication lists:
Pf4 (Platelet factor 4): listed by Ding 2016

Receptor: Proc
Protein name: Vitamin K-dependent protein C